Aspartate carbamoyltransferase (gene PYRB, UniProt Q1JMC8, HMDBP12454); also called Aspartate transcarbamylase, ATCase

Organism: Streptococcus pyogenes MGAS9429
EC: 2.1.3.2
Domains: OTCace (PF00185), OTCace_N (PF02729)

Pathways
Alanine, aspartate and glutamate metabolism (map00250); Biosynthesis of cofactors (map01240); Pyrimidine metabolism (map00240); UMP biosynthesis via de novo pathway

Associated metabolites
Carbamoyl

Gene Ontology
Biological process: cellular amino acid metabolic process; 'de novo' pyrimidine nucleobase biosynthetic process; 'de novo' UMP biosynthetic process
Molecular function: amino acid binding; aspartate carbamoyltransferase activity

References
PMID 16636287